SynGO synapse annotation of Bsn
GO-CAM causal activity model. Organism: Mus musculus.
Rationale: The cerebellar mossy fiber to granule cell synapse was used to study the role of Bassoon in synaptic transmission. It is shown that Bassoon knockout cells have an increased synaptic depression during intense stimulation, and subsequent reduction in the recovery from depression. This suggest a defect in vesicle replenishment. A similar phenotype was reported using a partial Bassoon knockout in ribbon synapses (Frank et.al. 2010) and the endbulb of Held (Mendoza Schulz et .al. 2014). It is currently unknown what stage of the synaptic vesicle cycle is affected by Bassoon knockout.. Experimental description: Mutant mice carrying a gene-trapped allele of the Bassoon gene were derived from Omnibank ES cell line OST486029 by Lexicon Pharmaceuticals, Inc. (The Woodlands, TX).
Gene products: Bsn

Annotated activities:
1. activity of Bsn [PMID 21092860]
   part of: regulation of synaptic vesicle cycle (occurs in glutamatergic synapse (part of cerebellum)) [PMID 21092860]